Ephrins
Organism: Homo sapiens
Source: ICELLNET complex, subfamily

Members (21):
1. EFNA1, EFNA2, EFNA3, EFNA4, EFNA5, EFNB1, EFNB2, EFNB3, EPHA1, EPHA2, EPHA3, EPHA4, EPHA5, EPHA7, EPHA8, EPHB1, EPHB2, EPHB3, EPHB4, EPHB6, EPO